Pathway figure: Bone morphogenetic protein (BMP) signaling pathway and inhibition by Noggin
Paper: FK506 Induces Ligand-Independent Activation of the Bone Morphogenetic Protein Pathway and Osteogenesis. Sreedhara Sangadala, et al. Int J Mol Sci. 2019 Apr;20(8):1900. PMC6515024, Figure 1
Possible Homo sapiens genes, matched automatically to the figure's text: SMAD5, SMAD1, SMAD4

Caption: Bone morphogenetic protein (BMP) signaling pathway and inhibition by Noggin. The BMP dimer binds to BMP receptor type II, which recruits type I receptors so that a hetero-tetramer is formed with two receptors of each type. The proximity of the receptors allows the type II receptor to phosphorylate the type I receptor. Activated type I receptors phosphorylate R-smads or receptor-regulated Smads (Smad1/5/8), which form complexes with Smad4. Activated Smad complexes regulate gene expression of several target genes. Calcineurin is a Ca++–calmodulin-dependent serine/threonine protein phosphatase. It is a heterodimer of a ~60 kDa catalytic subunit, calcineurin A (CnA), and a 19 kDa regulatory subunit, calcineurin B (CnB), and has been implicated in the BMP pathway as depicted.
